Curated chemical-gene interactions, Comparative Toxicogenomics Database
Organism: Rattus norvegicus

Interactions in context:
- the compound promotes the reaction [INS protein results in increased phosphorylation of AKT1 protein] (PMID 30296358)
- the compound inhibits the reaction [INS protein results in increased phosphorylation of RPS6 protein] (PMID 30296358)
- the compound promotes the reaction [INS protein affects the localization of SLC2A4 protein] (PMID 30296358)
- the compound promotes the reaction [INS protein results in increased phosphorylation of MAPK1 protein] (PMID 30296358)
- the compound promotes the reaction [INS protein results in increased phosphorylation of MAPK3 protein] (PMID 30296358)
- the compound promotes the reaction [INS protein results in increased phosphorylation of RPS6KB1 protein] (PMID 30296358)

Effects on cell and tissue processes:
- the compound promotes the reaction [[INS protein results in increased glucose import in response to insulin stimulus] which results in increased uptake of Glucose], in Myoblasts, Cell Line (PMID 30296358)

Compound: gingerenone A (MeSH C000604237)
